Regulog: AnsR - Nocardiaceae
Species: Nocardiaceae
Database: RegPrecise 3
Biological process: Aspartate utilization; Asparagine degradation
Regulator family: GntR/Others
Regulator type: Transcription factor
Genomes: Rhodococcus sp. RHA1 (4 genes); Rhodococcus erythropolis PR4 (4 genes); Rhodococcus opacus B4 (4 genes)
Most common sites: AGCTGTCTGACAGGT, ACCTGTCAGACAGCT, ACCTGTCTGACAGCC, GGCTGTCAGACAGGT, ACCTGTCAGACAGCC, GGCTGTCTGACAGGT

Regulated gene orthologs, most conserved first:
- aspA (Aspartate ammonia-lyase (EC 4.3.1.1)): 3 of 3 genomes (RHA1_ro04453, RER_56380, ROP_43700)
- ansA (L-asparaginase (EC 3.5.1.1)): 3 of 3 genomes (RHA1_ro04451, RER_56400, ROP_43680)
- ansR (L-asparagine operon repressor, GntR family): 3 of 3 genomes (RHA1_ro04454, RER_56370, ROP_43710)
- ansP (L-asparagine permease): 2 of 3 genomes (RER_56390, ROP_43690)
